trichothecene biosynthetic gene cluster (FunBGCs FBGC00048)

Organism: Fusarium graminearum GZ3639
Core enzymes: TC (Tri5)

Genes, in cluster order
- TRI8 (AAK33086.1): esterase Tri8
- TRI3 (AAK33082.2): acetyltransferase Tri3
- TRI4 (AAK33083.1): cytochrome P450 monooxygenase Tri4
- TRI6 (AAK33085.1): transcription factor Tri6
- TRI5 (AAK33084.1): terpene synthase Tri5
- TRI10 (AAK33079.1): transcription factor Tri10
- TRI9 (AAK33087.1): hypothetical protein Tri9
- TRI11 (AAK33080.1): cytochrome P450 monooxygenase Tri11
- TRI12 (AAK33081.1): major facilitator superfamily transporter Tri12
- TRI14 (AAN40836.1): hypothetical protein Tri14

References: PMID 8589414, PMID 11352533, PMID 12039755, PMID 16917519, doi:10.1006/fgbi.2001.1256